Glycogen biosynthesis in Leifsonia xyli subsp. xyli (strain CTCB07)

Class: Glycan biosynthesis

Member: 1,4-alpha-glucan branching enzyme GlgB, gene glgB (Lxx12570), UniProt Q6AEU4, EC 2.4.1.18
  Transfers a segment of a (1->4)-alpha-D-glucan chain to a primary hydroxy group in a similar glucan chain.
  Function: Catalyzes the formation of the alpha-1,6-glucosidic linkages in glycogen by scission of a 1,4-alpha-linked oligosaccharide from growing alpha-1,4-glucan chains and the subsequent attachment of the oligosaccharide to the alpha-1,6 position.
  Evidence for the pathway: by sequence model
Member: Glucose-1-phosphate adenylyltransferase, gene glgC (Lxx11760), UniProt Q6AF21, EC 2.7.7.27
  alpha-D-glucose 1-phosphate + ATP + H(+) = ADP-alpha-D-glucose + diphosphate [RHEA:12120]
  Evidence for the pathway: by sequence model
